MNXR194357: reaction in the MetaNetX namespace

Reaction: reduced [NADPH--hemoprotein reductase] + asperaculane D + O2 = oxidized [NADPH--hemoprotein reductase] + asperaculane E + H2O
Not balanced or not checked.
Compounds:
- reduced [NADPH--hemoprotein reductase] (MNXM1090405; rheaG:11964)
- asperaculane D (MNXM1119289; chebi:155907), C15H21O2, charge -1, SMILES CC1=CC[C@@H]2/C(=C(\C)C(=O)[O-])CC[C@@]2(C)CC1
- O2 (MNXM735438; chebi:15379), O2, charge 0, SMILES O=O
- oxidized [NADPH--hemoprotein reductase] (MNXM1090406; rheaG:11965)
- asperaculane E (MNXM1119290; chebi:155909), C15H21O3, charge -1, SMILES CC1=CC[C@@H]2/C(=C(\C)C(=O)[O-])CC[C@@]2(C)[C@@H](O)C1
- H2O (WATER; mnx:WATER), H2O, charge 0, SMILES [H]O[H]

The same reaction in each source database:
- Rhea 65080: asperaculane D + reduced [NADPH--hemoprotein reductase] + O2 = asperaculane E + oxidized [NADPH--hemoprotein reductase] + H2O + H(+)
